Caption: Mechanism of action of nivolumab.The TCR signaling pathway is a major component of immune defense against tumors. Under normal circumstances, TCR recognition of the MHC on APCs will trigger a cascade of events causing activation of T cells and thus immune response against tumor cells. This signal is inhibited by tumor cells with activation of the PD-1/PD-L1 inhibitor co-signaling pathway, which ameliorates T-cell activation. Nivolumab acts by binding onto the PD-L1 on T cells, thus preventing inhibitor co-signaling and restoring T-cell activation.APC, antigen presenting cell; MHC, major histocompatibility complex; PD-1, programmed death-1; PD-L1, programmed death-1 ligand; TCR, T-cell receptor.
Paper: Nivolumab in the treatment of metastatic squamous non-small cell lung cancer: a review of the evidence. Joline S. J. Lim, et al. Ther Adv Respir Dis. 2016 Oct;10(5):444-454. PMC5933620, F1
Pathway figure: Mechanism of action of nivolumab.The TCR signaling pathway is a major component of immune defense against tumors
